probable ATP-binding component of ABC transporter (PA4456); also called yrbF

Organism: Pseudomonas aeruginosa PAO1
Location: Cytoplasmic Membrane
Specific function: ATP binding, ATPase activity

Gene Ontology:
Function: ATP binding; ATPase activity